1-octadecene (cpd24230) in ModelSEED biochemistry

formula C18H36, charge 0, mass 252.0; SMILES C=CCCCCCCCCCCCCCCCC; InChIKey CCCMONHAUSKTEQ-UHFFFAOYSA-N

MetaCyc CPD-14229

Formed in:
- 3 H+ + Malonyl-CoA + Heptadecanoyl-ACPs <=> CoA + 2 CO2 + ACP + 1-octadecene (rxn23513, EC 2.3.1.-)
- H+ + Malonyl-CoA + Donor-H2 + Heptadecanoyl-ACPs <=> CoA + 2 CO2 + ACP + Acceptor + 1-octadecene (rxn47503)